A KEGG ortholog group

[Pathways]
  Virion - Orthopoxvirus (map03268)

[Functional classification]
  KEGG Orthology (KO) > Brite Hierarchies > Viral protein families > Viral proteins
  KEGG Orthology (KO) > Brite Hierarchies > Viral protein families > Viral fusion proteins
  Viral proteins > dsDNA viruses > Poxviridae
  Viral fusion proteins > Unclassified viral fusion proteins > Poxviridae

This ortholog is Orthopoxvirus virion membrane protein A21.
KEGG ortholog K24600
Symbol: A21L

[References]
  Townsley AC et al. Vaccinia virus A21 virion membrane protein is required for cell entry and fusion. J Virol 79:9458-69 (2005) doi:10.1128/JVI.79.15.9458-9469.2005
